6-deoxotyphasterol + reduced [NADPH--hemoprotein reductase] + O2 = 6alpha-hydroxytyphasterol + oxidized [NADPH--hemoprotein reductase] + H2O + H(+)
Rhea reaction RHEA:69939

Left side:
- 6-deoxotyphasterol: CHEBI:20717; formula C28H50O3, charge 0; SMILES CC(C)[C@H](C)[C@@H](O)[C@H](O)[C@@H](C)[C@H]1CC[C@H]2[C@@H]3CC[C@H]4C[C@H](O)CC[C@]4(C)[C@H]3CC[C@]12C
- reduced [NADPH--hemoprotein reductase]: GENERIC:11964; reactive part FMNH2 (CHEBI:57618)
- O2 [dioxygen]: CHEBI:15379; formula O2, charge 0; SMILES O=O
Right side:
- 6alpha-hydroxytyphasterol [6α-hydroxytyphasterol]: CHEBI:188495; formula C28H50O4, charge 0; SMILES CC(C)[C@H](C)[C@@H](O)[C@H](O)[C@@H](C)[C@H]1CC[C@H]2[C@@H]3C[C@H](O)[C@H]4C[C@H](O)CC[C@]4(C)[C@H]3CC[C@]12C
- oxidized [NADPH--hemoprotein reductase]: GENERIC:11965; reactive part FMN (CHEBI:58210)
- H2O [water]: CHEBI:15377; formula H2O, charge 0; SMILES O
- H(+) [hydron]: CHEBI:15378; formula H, charge 1; SMILES [H+]
Reaction SMILES (left to right): [H][C@@]12CC[C@]3([H])[C@]([H])(CC[C@@]4(C)[C@@]3([H])CC[C@]4([H])[C@H](C)[C@@H](O)[C@H](O)[C@@H](C)C(C)C)[C@@]1(C)CC[C@@H](O)C2.CC1=C(C)C=C2C(=C1)NC1=C(NC(=O)NC1=O)N2C[C@H](O)[C@H](O)[C@H](O)COP(=O)([O-])[O-].O=O>>[H][C@@]12C[C@H](O)[C@@]3([H])C[C@H](O)CC[C@]3(C)[C@@]1([H])CC[C@@]1(C)[C@@]2([H])CC[C@]1([H])[C@H](C)[C@@H](O)[C@H](O)[C@@H](C)C(C)C.CC1=C(C)C=C2C(=C1)/N=C1/C(=O)[N-]C(=O)N=C1N2C[C@H](O)[C@H](O)[C@H](O)COP(=O)([O-])[O-].[H]O[H].[H+]
Status: approved, chemically balanced.
Cross-references: MetaCyc RXN-4241
Comment: RHEA:69939 part of RHEA:70035

Enzymes curated in Swiss-Prot (4 proteins, 3 organisms):
- Arabidopsis thaliana (Mouse-ear cress): CYP85A2, Cytochrome P450 85A2 (Q940V4; physiological direction left-to-right; experimental; PMID:11402205); CYP85A1, Cytochrome P450 85A1 (Q9FMA5; physiological direction left-to-right; experimental; PMID:11402205)
- Brachypodium distachyon (Purple false brome) (Trachynia distachya): CYP85A1, Cytochrome P450 85A1 (I1GQE7; physiological direction left-to-right; experimental; PMID:32146811)
- Oryza sativa subsp. japonica (Rice): CYP85A1, Cytochrome P450 85A1 (Q8GSQ1; physiological direction left-to-right; experimental; PMID:12427982, PMID:12445121)

Literature: PMID:12529536, PMID:11402205
